Hsd17b1 (17-beta-hydroxysteroid dehydrogenase type 1, P51656), Mus musculus

Lipid metabolism enzyme curated in SwissLipids (SLP:000001305). Curated reactions: 2.

- estrone + NADPH + H(+) => 17beta-estradiol + NADP(+) [RHEA:24618]
- androst-4-ene-3,17-dione + NADPH + H(+) => testosterone + NADP(+) [RHEA:14983]